Pathway figure: Regulation, function, and targeting of IDO1 in cancer
Paper: Targeting the IDO1 pathway in cancer: from bench to bedside. Ming Liu, et al. J Hematol Oncol. 2018;11:100. PMC6090955, F3
Text mining of the figure suggests these Homo sapiens genes: CTLA4, MYD88, CD86, CD80, KIT, IDO1, APC, MTOR, AHR

Caption: Regulation, function, and targeting of IDO1 in cancer. a The upstream regulators of IDO1. IDO1 is expressed in cancer cells, endothelial cells, antigen-presenting cells, and stromal cells. IDO1 expression is regulated by IFNs, PD-1, oncogene activation (KIT or RAS), PAMPs, and DAMPs through relevant signaling pathways like IFN-γ/JAK/STAT, PI3K/PKC, and NF-κB. b The downstream effectors of IDO1 and IDO1 targeting. Three effector pathways (mTOR, GCN2, and AhR) mediate the effects of IDO1 activities in various types of cells in regard to immunosuppression, neovascularization, interactions with the gut microbiome, and the tumor microenvironment. Four strategies have been developed to target the IDO1 pathway in preclinical and clinical studies. IDO1, indoleamine 2, 3-dioxygenase 1; Trp, tryptophan; Kyn, kynurenine; IFN, interferon; PD-1, programmed death receptor 1; PAMP, pathogen-associated molecular pattern; DAMP, damage-associated molecular pattern; GCN2, general control over nonderepressible 2; mTOR, mammalian target of rapamycin; AhR, aryl hydrocarbon receptor; NK, natural killer cell; Treg, regulatory T cell; MDSC, myeloid-derived suppressor cell; EC, endothelial cell; DC, dendritic cell
